Regulon: PdhR regulon
Species: Pseudoalteromonas tunicata D2
Database: RegPrecise 3
Biological process: Pyruvate metabolism
Effector: Pyruvate
Regulator family: GntR/Others
Regulator locus tag: PTD2_08454
Regulog: PdhR - Alteromonadales
Regulator type: Transcription factor
Regulation mode: repressor
Size: 7 genes in 2 operons
Method: comparative genomics reconstruction; positions are relative to the first gene's start codon

Regulated operons:
- oadG-oadA-oadB. Site: ATTGGTTTTACCAAT at -136 (score 6). Genes: oadG (PTD2_14632): Oxaloacetate decarboxylase gamma chain (EC 4.1.1.3); oadA (PTD2_14637): Oxaloacetate decarboxylase alpha chain (EC 4.1.1.3); oadB (PTD2_14642): Oxaloacetate decarboxylase beta chain (EC 4.1.1.3).
- pdhR-aceE-aceF-lpdA. Sites: AGTGGTCTGACCATT at -226 (score 4.7); TTTGGTATGACCAAT at -58 (score 5.8). Genes: pdhR (PTD2_08454): Pyruvate dehydrogenase complex repressor; aceE (PTD2_08459): Pyruvate dehydrogenase E1 component (EC 1.2.4.1); aceF (PTD2_08464): Dihydrolipoamide acetyltransferase component of pyruvate dehydrogenase complex (EC 2.3.1.12); lpdA (PTD2_08469): Dihydrolipoamide dehydrogenase of pyruvate dehydrogenase complex (EC 1.8.1.4).
